A drug

Properties:
Component: Fradiomycin sulfate, Fluocinolone acetonide

Efficacy:
Antibacterial, Anti-inflammatory

Name of this drug: Fradiomycin sulfate and fluocinolone acetonide
KEGG drug D04795
Also called: Neomycin sulfate and fluocinolone acetonide; Flucort F (TN); Neo-synalar (TN)

Classification:
USP drug classification > Dermatological Agents > Dermatological Agents, Other > Dermatological Agents, Combinations > Fluocinolone Acetonide/ Neomycin Sulfate
Therapeutic category of drugs in Japan > 2  Agents affecting individual organs > 26  Epidermides > 264  Analgesics, anti-itchings, astringents, anti-inflammatory agents > 2647  Antibiotics and adrenocorticotropic hormone mixtures
Classification of Japanese OTC drugs > Agents for integumentary system > 56 Purulent skin remedies
Antimicrobials > Antibacterials > Protein biosynthesis inhibitor > Aminoglycoside

Comment:
Therapeutic category: 2647
Product: D04795<JP/US>

Cross-references:
PubChem: 17398164
